Polymyxin B sulfate
KEGG compound C11613
Also called: Polymixin B sulfate

Properties:
* Formula: C55H95N16O13R. xH2SO4

Comment:
* Generic compound
* Same as: D01066

Cross-references:
* CAS: 1405-20-5
* PubChem: 13778
* ChEBI: 8310
* NIKKAJI: J310.926G
